Relations of Homo sapiens MUC5B in Comparative Toxicogenomics Database, through Pathway Commons
Gene-to-gene relations here were derived automatically, often by joining two papers through a shared chemical. They need not mean that one gene acts on the other.

MUC5B has its state changed by CYP1A2 [PMID 20707407, 30904571, 36442682]; CYP1B1 [PMID 30904571, 36442682].
MUC5B is affected by 17beta-estradiol [PMID 19619570]; 2,2',4,4'-Tetrabromodiphenyl ether [PMID 31622892]; 2,3,7,8-tetrachlorodibenzodioxine [PMID 19619570]; Aflatoxin B2 alpha [PMID 30157460]; BKM120 [PMID 36139627]; N(alpha)-methyl-L-tryptophan [PMID 31054353]; N-acetyl-L-cysteine [PMID 31622892]; Nivalenol [PMID 24496642]; aflatoxin B1 [PMID 30157460]; aflatoxin M1 [PMID 30904571]; all-trans-retinoic acid [PMID 32201329]; allyl isothiocyanate [PMID 21981454]; benzo[a]pyrene [PMID 27901495, 30157460]; benzo[e]pyrene [PMID 30157460]; bisphenol A [PMID 31601247]; butanal [PMID 26079696]; cadmium dichloride [PMID 30572105]; capsaicin [PMID 21981454]; cobalt dichloride [PMID 19376846]; decabromodiphenyl ether [PMID 31622892]; deoxynivalenol [PMID 24496642]; fulvestrant [PMID 31601247]; fumonisin B1 [PMID 24496642]; leflunomide [PMID 28988120]; methapyrilene [PMID 30157460].
MUC5B is affected by ochratoxin A [PMID 30904571]; progesterone [PMID 18070364]; propanal [PMID 26079696]; silicon dioxide [PMID 25895662]; sodium arsenite [PMID 18812580, 32201329]; sotorasib [PMID 36139627]; theophylline [PMID 16083514]; trametinib [PMID 36139627]; valproic acid [PMID 29154799]; zearalenone [PMID 24496642, 30904571, 34933075].